Ingenuity pathway analysis (IPA) of the EGFR ablation signature with oncogenic (A) and wildtype Ras (B)
Modeling the Transcriptional Consequences of Epidermal Growth Factor Receptor Ablation in Ras-Initiated Squamous Cancer. Lisa Nolan Wright, et al. Clin Cancer Res. ;18(1):170-183. PMC3251736, Figure 2

Ingenuity pathway analysis (IPA) of the EGFR ablation signature with oncogenic (A) and wildtype Ras (B). Nodes represent genes, with shapes showing IPA-defined functional class of genes, and lines indicating biological relationships between nodes. A, a network based on the Ingenuity Pathway Knowledge Base of 14 of the 25 (56%) genes from oncogenic Ras-EGFR ablation signature. B, a network comprised of 11 of the 19 (57%) genes from the EGFR ablation signature with wildtype Ras.

Possible Homo sapiens genes, matched automatically to the figure's text: CD46, MATK, ID2, TIMP3, KIF11, GCGR, VPS13A, SSTR4, GOLIM4, ABL1, CDC6, HNF4A, SMAD2, SMAD3, HABP2, IL17F, DUSP9, SP2, SERPINE1, CXCL1, PIGR, TMPRSS11E, CR1, INHBB, GCH1, MYLK3
